Pathway figure: Common model of oxylipin production by oxylipin producing enzymes, including various lipoxygenase, cyclooxygenases, and cytochrome p450 epoxygenases
Paper: Mechanistic insights into cardiovascular protection for omega-3 fatty acids and their bioactive lipid metabolites. Timothy D O’Connell, et al. Eur Heart J Suppl. 2020 Oct;22(Suppl J):J3-J20. PMC7537803, F2

Caption: The common model of oxylipin production by oxylipin producing enzymes, including various lipoxygenase, cyclooxygenases, and cytochrome p450 epoxygenases. Polyunsaturated fatty acids are released by phospholipase A2 from the membrane, making them available to enzymes for downstream signalling by oxylipins. Eicosapentaenoic acid is depicted in red, other polyunsaturated fatty acids are depicted in blue. The relative production of eicosapentaenoic acid-derived oxylipins is a function of the relative provision of eicosapentaenoic acid to enzymes by phospholipase A2, which in turn, reflects their relative abundance in the phospholipid membrane. Generalized pathway activities are summarized. For details, see Table . COX, cyclooxygenase; CYPepox, cytochrome P450 expoxygenases; LOX, lipoxygenase.
